MNXR134111: (S)-2-hydroxy-acid oxidase

Reaction: 3-chlorolactic acid (MNXM150872) + O2 (MNXM735438) = compound 0039890 (MNXM163667) + H(+) (MNXM1) + H2O2 (MNXM732620)
Mass and charge balanced.
Compounds:
- 3-chlorolactic acid (MNXM150872; chebi:77855), C3H5ClO3, charge 0, SMILES O=C(O)C(O)CCl
- O2 (MNXM735438; chebi:15379), O2, charge 0, SMILES O=O
- compound 0039890 (MNXM163667; envipathM:650babc9-9d68-4b73-9332-11972ca26f7b/compound/cbbbe1e4-3eb3-4547-82a2-3c870a4d337e), C3H2ClO3, charge -1, SMILES O=C([O-])C(=O)CCl
- H(+) (MNXM1; mnx:PROTON), H, charge 1, SMILES [H+]
- H2O2 (MNXM732620; chebi:16240), H2O2, charge 0, SMILES [H]OO[H]
EC numbers: 1.1.3.15 ((S)-2-hydroxy-acid oxidase)

The same reaction in each source database:
- SABIO-RK 9916: O2 + 3-Chlorolactate = H2O2 + 3-Chloropyruvate
